Curated chemical-gene interactions, Comparative Toxicogenomics Database (part 2 of 2)
Organism: Homo sapiens

- the compound inhibits the reaction [MIF protein results in increased phosphorylation of MAPK8 protein] (PMID 16872482)
- the compound inhibits the reaction [MIF protein results in increased expression of MMP2 protein] (PMID 16872482)
- the compound inhibits the reaction [MIF protein results in increased phosphorylation of PRKCD protein] (PMID 16872482)
- the compound inhibits the reaction [Dehydroepiandrosterone results in increased expression of MIR21 mRNA] (PMID 25969534)
- the compound affects the reaction [Chlorpyrifos results in increased expression of MMP2 protein] (PMID 32956863)
- [the compound co-treated with Fulvestrant] inhibits the reaction [Chlorpyrifos results in increased expression of MMP2 protein] (PMID 32956863)
- the compound inhibits the reaction [Hexachlorobenzene results in increased expression of MMP2 protein] (PMID 23462309)
- the compound inhibits the reaction [Tetrachlorodibenzodioxin results in increased expression of MMP2 mRNA] (PMID 19147701)
- Tamoxifen promotes the reaction [the compound results in decreased expression of MYC protein] (PMID 17186241)
- the compound inhibits the reaction [4-cresol sulfate results in increased phosphorylation of MYLK protein] (PMID 31873818)
- the compound inhibits the reaction [N-Formylmethionine Leucyl-Phenylalanine affects the localization of NCF1 protein] (PMID 25980585)
- the compound inhibits the reaction [Thyroxine inhibits the reaction [THRB protein binds to NCOR1 protein]] (PMID 22227104)
- the compound inhibits the reaction [Triiodothyronine inhibits the reaction [THRB protein binds to NCOR1 protein]] (PMID 22227104)
- the compound inhibits the reaction [Thyroxine inhibits the reaction [THRB protein binds to NCOR2 protein]] (PMID 22227104)
- the compound inhibits the reaction [Triiodothyronine inhibits the reaction [THRB protein binds to NCOR2 protein]] (PMID 22227104)
- the compound inhibits the reaction [Oxygen deficiency promotes the reaction [NFKB1 protein binds to NFKB1 protein]] (PMID 17671207)
- the compound inhibits the reaction [Oxygen deficiency promotes the reaction [NFKB1 protein binds to RELA protein]] (PMID 17671207)
- the compound inhibits the reaction [Oxygen deficiency results in increased phosphorylation of NFKBIA protein] (PMID 17671207)
- [the compound results in decreased activity of SRC protein] inhibits the reaction [amurensin G results in increased phosphorylation of NOS3 protein] (PMID 22982565)
- [the compound results in decreased activity of SRC protein] inhibits the reaction [Equol results in increased activity of and results in increased phosphorylation of NOS3 protein] (PMID 21300668)
- the compound inhibits the reaction [N-Formylmethionine Leucyl-Phenylalanine results in increased phosphorylation of PLCG2 protein] (PMID 25980585)
- the compound inhibits the reaction [Estradiol results in increased expression of PR mRNA] (PMID 25616260)
- the compound inhibits the reaction [Plant Extracts results in increased expression of PTGS2 mRNA] (PMID 25051199)
- the compound inhibits the reaction [Plant Extracts results in increased expression of PTGS2 protein] (PMID 25051199)
- the compound inhibits the reaction [Silicon Dioxide results in increased expression of PTGS2 protein] (PMID 29894800)
- the compound inhibits the reaction [Sodium Fluoride results in increased expression of PTGS2 protein] (PMID 19376214)
- the compound inhibits the reaction [Tetrachlorodibenzodioxin results in increased expression of PTGS2 mRNA] (PMID 18388244, 19147701)
- the compound inhibits the reaction [Zinc results in increased expression of PTGS2 protein] (PMID 15980035)
- [the compound results in decreased activity of SRC protein] inhibits the reaction [monomethylarsonous acid results in increased expression of PTGS2 protein] (PMID 17093206)
- the compound affects the reaction [4-cresol sulfate affects the localization of PTK2 protein] (PMID 31873818)
- the compound inhibits the reaction [4-cresol sulfate results in increased phosphorylation of PTK2 protein] (PMID 31873818)
- the compound inhibits the reaction [Folic Acid results in decreased activity of RHOA protein] (PMID 23178654)
- the compound inhibits the reaction [Tetrachlorodibenzodioxin results in increased expression of SERPINB2 mRNA] (PMID 18388244)
- the compound inhibits the reaction [Hexachlorobenzene results in increased phosphorylation of SMAD3 protein] (PMID 27519288)
- the compound inhibits the reaction [4-cresol sulfate results in increased expression of SNAI1 protein] (PMID 31873818)
- the compound inhibits the reaction [Estradiol results in increased expression of SNAI1 protein] (PMID 35044086)
- the compound inhibits the reaction [4-cresol sulfate results in increased expression of SNAI2 protein] (PMID 31873818)
- the compound inhibits the reaction [Estradiol results in increased expression of SNAI2 protein] (PMID 35044086)
- [the compound co-treated with SRC] results in increased susceptibility to Gemcitabine (PMID 15073106)
- the compound inhibits the reaction [4-cresol sulfate results in increased phosphorylation of SRC protein] (PMID 31873818)
- the compound inhibits the reaction [bisphenol A results in increased phosphorylation of SRC protein] (PMID 18544561)
- the compound inhibits the reaction [[cobaltous chloride results in increased activity of SRC protein] which results in increased phosphorylation of STAT3 protein] (PMID 15735682)
- the compound inhibits the reaction [cobaltous chloride results in increased phosphorylation of and results in increased activity of SRC protein] (PMID 15735682)
- the compound inhibits the reaction [Estradiol results in increased phosphorylation of SRC protein] (PMID 18544561)
- the compound inhibits the reaction [N-Formylmethionine Leucyl-Phenylalanine results in increased phosphorylation of SRC protein] (PMID 25980585, 34144024)
- the compound inhibits the reaction [Oxygen deficiency results in increased phosphorylation of and results in increased activity of SRC protein] (PMID 17671207)
- the compound inhibits the reaction [Resveratrol results in increased phosphorylation of SRC protein] (PMID 17513867)
- the compound inhibits the reaction [Silicon Dioxide results in increased phosphorylation of SRC protein] (PMID 29894800)
- the compound inhibits the reaction [Tetrachlorodibenzodioxin results in increased phosphorylation of SRC protein] (PMID 21145940)
- the compound inhibits the reaction [Tetradecanoylphorbol Acetate results in increased phosphorylation of SRC protein] (PMID 34144024)
- the compound inhibits the reaction [Toluene 2,4-Diisocyanate analog results in increased phosphorylation of SRC protein] (PMID 30261222)
- the compound inhibits the reaction [Trp-Lys-Tyr-Met-Val-Met results in increased phosphorylation of SRC protein] (PMID 34144024)
- [the compound results in decreased activity of SRC protein] inhibits the reaction [Hexachlorobenzene results in increased phosphorylation of STAT5B protein] (PMID 21205633)
- [the compound results in decreased activity of SRC protein] which results in decreased susceptibility to Hexachlorobenzene (PMID 21205633)
- [the compound results in decreased activity of SRC protein] which results in decreased susceptibility to TNF protein (PMID 18606683)
- the compound results in decreased phosphorylation of and results in decreased activity of SRC protein (PMID 19151764)
- the compound inhibits the reaction [Silicon Dioxide results in increased phosphorylation of and results in increased activity of STAT3 protein] (PMID 29894800)
- the compound inhibits the reaction [Tretinoin results in increased activity of STS protein] (PMID 16178010)
- the compound inhibits the reaction [N-Formylmethionine Leucyl-Phenylalanine affects the localization of TEC protein] (PMID 25980585)
- the compound inhibits the reaction [Estradiol results in increased expression of TFF1 mRNA] (PMID 25616260)
- the compound inhibits the reaction [Folic Acid results in increased expression of TP53 protein] (PMID 26056802)
- the compound inhibits the reaction [2,4,5,2',4',5'-hexachlorobiphenyl results in increased expression of VCAM1 protein] (PMID 19632255)
- the compound inhibits the reaction [Estradiol results in increased expression of VDR protein] (PMID 15930183)
- the compound inhibits the reaction [Nickel results in increased expression of VEGFA mRNA] (PMID 19403854)
- the compound inhibits the reaction [Oxaliplatin results in increased expression of VEGFA protein] (PMID 18790786)
- the compound inhibits the reaction [Tetrachlorodibenzodioxin results in increased expression of VEGFA mRNA] (PMID 18388244)
- [the compound co-treated with Fulvestrant] inhibits the reaction [Chlorpyrifos results in increased expression of VIM protein] (PMID 32956863)
- the compound inhibits the reaction [4-cresol sulfate results in increased expression of VIM protein] (PMID 31873818)
- the compound inhibits the reaction [Chlorpyrifos results in increased expression of VIM protein] (PMID 32956863)
- the compound inhibits the reaction [Estradiol results in increased expression of VIM protein] (PMID 35044086)
- the compound inhibits the reaction [Dehydroepiandrosterone results in increased expression of VMP1 mRNA] (PMID 25969534)

Effects on cell and tissue processes:
- the compound inhibits the reaction [Tetrachlorodibenzodioxin results in decreased apoptotic process], in Mammary Glands, Human, Cell Line, Tumor (PMID 16213648)
- [Tamoxifen co-treated with the compound] results in increased apoptotic process, in Mammary Glands, Human, Cell Line, Tumor (PMID 17186241)
- the compound inhibits the reaction [aristolochic acid I results in increased cell chemotaxis], in Hep G2 Cells (PMID 39426658)
- the compound inhibits the reaction [Hexachlorobenzene results in increased cell chemotaxis], in Endometrium, Stromal Cells, Cell Line, Transformed (PMID 35181438)
- the compound results in decreased cell chemotaxis, in Breast, Cell Line, Tumor (PMID 39341487)
- the compound results in decreased cell cycle, in Mammary Glands, Human, Cell Line, Tumor (PMID 17186241)
- Estrogens deficiency promotes the reaction [the compound results in decreased cell cycle], in Mammary Glands, Human, Cell Line, Tumor (PMID 17186241)
- Tamoxifen promotes the reaction [the compound results in decreased cell cycle], in Mammary Glands, Human, Cell Line, Tumor (PMID 17186241)
- the compound inhibits the reaction [Folic Acid results in decreased cell migration], in Human Umbilical Vein Endothelial Cells (PMID 23178654)
- the compound inhibits the reaction [Estradiol affects cell population proliferation], in Mammary Glands, Human, Cell Line, Tumor (PMID 17186241)
- the compound inhibits the reaction [Nicotine results in increased cell population proliferation], in Colon, Cell Line, Tumor (PMID 14569062)
- the compound results in decreased cell population proliferation, in U937 Cells (PMID 27307158)
- the compound results in decreased cell population proliferation, in Breast, Cell Line, Tumor (PMID 39341487)
- [Estrogens deficiency co-treated with the compound] results in decreased cell population proliferation, in Mammary Glands, Human, Cell Line, Tumor (PMID 17186241)
- [RTKI cpd co-treated with the compound] inhibits the reaction [Nicotine results in increased cell population proliferation], in Colon, Cell Line, Tumor (PMID 14569062)
- [Tamoxifen co-treated with the compound] results in decreased cell population proliferation, in Mammary Glands, Human, Cell Line, Tumor (PMID 17186241)
- the compound results in decreased cellular metabolic process, in Neuroglia, Cell Line, Tumor (PMID 39341487)
- the compound inhibits the reaction [N-Formylmethionine Leucyl-Phenylalanine results in increased leukocyte chemotaxis involved in inflammatory response], in Neutrophils, Cells, Cultured (PMID 25980585)
- the compound inhibits the reaction [Ethanol results in increased negative regulation of cell-cell adhesion], in Fibroblasts, Cell Line (PMID 29109170)
- [[the compound co-treated with Fulvestrant] results in decreased susceptibility to Estradiol] which results in increased negative regulation of cell migration, in MCF-7 Cells (PMID 32956863)
- the compound results in increased negative regulation of cell migration, in Hepatocytes, Cell Line, Tumor (PMID 35044086)
- the compound results in increased negative regulation of cell population proliferation, in Hepatocytes, Cell Line, Tumor (PMID 35044086)
- the compound results in increased negative regulation of epithelial to mesenchymal transition, in Hepatocytes, Cell Line, Tumor (PMID 35044086)
- the compound results in increased negative regulation of ERK1 and ERK2 cascade, in Hepatocytes, Cell Line, Tumor (PMID 35044086)
- [the compound co-treated with Fulvestrant] inhibits the reaction [Chlorpyrifos results in increased negative regulation of protein localization to plasma membrane], in MCF-7 Cells (PMID 32956863)
- [the compound co-treated with Fulvestrant] inhibits the reaction [[Chlorpyrifos results in increased negative regulation of protein localization to plasma membrane] which affects the localization of CDH1 protein], in MCF-7 Cells (PMID 32956863)
- [the compound co-treated with Fulvestrant] inhibits the reaction [[Chlorpyrifos results in increased negative regulation of protein localization to plasma membrane] which affects the localization of CTNNB1 protein], in MCF-7 Cells (PMID 32956863)
- the compound results in decreased peptidyl-tyrosine phosphorylation, in Lung, Cell Line, Tumor (PMID 33087447)
- [the compound results in decreased peptidyl-tyrosine phosphorylation] which results in decreased phosphorylation of IQGAP1 protein, in Lung, Cell Line, Tumor (PMID 33087447)
- the compound inhibits the reaction [F2 protein results in increased platelet aggregation], in Blood (PMID 19814731)
- the compound inhibits the reaction [TFLLRNPNDK-NH2 results in increased platelet aggregation], in Blood (PMID 19814731)
- the compound results in increased positive regulation of cell death, in Epithelial Cells, Cell Line, Tumor (PMID 25125259)
- the compound results in increased positive regulation of cell differentiation, in Cell Line, Tumor (PMID 23864846)
- [the compound co-treated with Fulvestrant] inhibits the reaction [Chlorpyrifos results in increased positive regulation of cell migration], in MCF-7 Cells (PMID 32956863)
- the compound inhibits the reaction [Chlorpyrifos results in increased positive regulation of cell migration], in MCF-7 Cells (PMID 32956863)
- the compound inhibits the reaction [Chlorpyrifos results in increased positive regulation of cell migration], in Mammary Glands, Human, Cell Line, Tumor (PMID 32956863)
- the compound inhibits the reaction [Estradiol results in increased positive regulation of cell migration], in Hepatocytes, Cell Line, Tumor (PMID 35044086)
- [the compound co-treated with Fulvestrant] inhibits the reaction [Chlorpyrifos results in increased positive regulation of epithelial to mesenchymal transition], in MCF-7 Cells (PMID 32956863)
- the compound inhibits the reaction [Chlorpyrifos results in increased positive regulation of epithelial to mesenchymal transition], in Mammary Glands, Human, Cell Line, Tumor (PMID 32956863)
- the compound inhibits the reaction [Estradiol results in increased positive regulation of epithelial to mesenchymal transition], in Hepatocytes, Cell Line, Tumor (PMID 35044086)
- the compound inhibits the reaction [Cadmium Chloride results in increased positive regulation of ERK1 and ERK2 cascade], in Lung, Cell Line, Tumor (PMID 27071941)
- the compound inhibits the reaction [Estradiol results in increased positive regulation of ERK1 and ERK2 cascade], in Lung, Cell Line, Tumor (PMID 27071941)
- the compound inhibits the reaction [sodium arsenite results in increased positive regulation of ERK1 and ERK2 cascade], in Lung, Cell Line, Tumor (PMID 27071941)
- the compound results in decreased positive regulation of ERK1 and ERK2 cascade, in Lung, Cell Line, Tumor (PMID 27071941)
- the compound promotes the reaction [[Arsenic Trioxide co-treated with Tretinoin] results in increased positive regulation of granulocyte differentiation], in Myeloid Progenitor Cells, Cell Line, Tumor (PMID 24953245)
- [the compound binds to and results in decreased activity of SRC protein] inhibits the reaction [amurensin G affects positive regulation of nitric oxide biosynthetic process], in Urinary Bladder, Cell Line, Tumor (PMID 22982565)
- the compound inhibits the reaction [N-Formylmethionine Leucyl-Phenylalanine results in increased positive regulation of p38MAPK cascade], in Neutrophils, Cells, Cultured (PMID 25980585)
- the compound inhibits the reaction [Plant Extracts results in increased positive regulation of prostaglandin biosynthetic process], in Gingiva, Keratinocytes, Cells, Cultured (PMID 25051199)
- the compound inhibits the reaction [N-Formylmethionine Leucyl-Phenylalanine results in increased positive regulation of protein kinase B signaling], in Neutrophils, Cells, Cultured (PMID 25980585)
- the compound inhibits the reaction [N-Formylmethionine Leucyl-Phenylalanine results in increased positive regulation of protein kinase C activity], in Neutrophils, Cells, Cultured (PMID 25980585)
- [the compound co-treated with Fulvestrant] inhibits the reaction [Chlorpyrifos results in increased positive regulation of protein localization to nucleus], in MCF-7 Cells (PMID 32956863)
- [the compound co-treated with Fulvestrant] inhibits the reaction [[Chlorpyrifos results in increased positive regulation of protein localization to nucleus] which affects the localization of SNAI2 protein], in MCF-7 Cells (PMID 32956863)
- the compound inhibits the reaction [N-Formylmethionine Leucyl-Phenylalanine results in increased positive regulation of release of sequestered calcium ion into cytosol], in Neutrophils, Cells, Cultured (PMID 25980585)
- the compound inhibits the reaction [N-Formylmethionine Leucyl-Phenylalanine results in increased positive regulation of superoxide anion generation], in Neutrophils, Cells, Cultured (PMID 25980585)
- the compound promotes the reaction [[AHR protein binds to ARNT protein] which results in increased protein-DNA complex assembly], in Hep G2 Cells (PMID 25082669)
- the compound results in increased protein-DNA complex assembly, in Hep G2 Cells (PMID 25082669)
- the compound inhibits the reaction [4-cresol sulfate results in increased unidimensional cell growth], in Urinary Bladder, Cell Line, Tumor (PMID 31873818)
- the compound inhibits the reaction [[4-cresol sulfate results in increased unidimensional cell growth] which affects the localization of PTK2 protein], in Urinary Bladder, Cell Line, Tumor (PMID 31873818)
- the compound inhibits the reaction [4-cresol sulfate results in increased wound healing, spreading of cells], in Urinary Bladder, Cell Line, Tumor (PMID 31873818)
- the compound inhibits the reaction [aristolochic acid I results in increased wound healing, spreading of cells], in Hep G2 Cells (PMID 39426658)
- the compound inhibits the reaction [Hexachlorobenzene results in increased wound healing, spreading of cells], in Endometrium, Stromal Cells, Cell Line, Transformed (PMID 35181438)
- the compound results in decreased wound healing, spreading of cells, in Breast, Cell Line, Tumor (PMID 39341487)

Compound: AG 1879 (MeSH C412373)
